KRT31
Organism: Homo sapiens
Identifier: Q15323
Protein name: Keratin, type I cuticular Ha1

Regulation collected from pathway and interaction resources:
1. AR (Androgen receptor) regulates transcription of KRT31 [HTRIdb; PMID 20610535]
2. Binding partners, no direction known: AGR2 [HuRI, IntAct; PMID 25416956, 32296183]; AIRIM [HuRI, IntAct; PMID 25416956, 32296183]; ARMC7 [HuRI, IntAct; PMID 25416956, 32296183]; ASMTL [HuRI, IntAct; PMID 25416956, 32296183]; ATN1 [HPRD, SPIKE; PMID 16713569]; BCAS2 [HINT, HuRI, IntAct; PMID 33961781, 34133714, 32296183]; BEX2 [HuRI, IntAct; PMID 25416956, 32296183]; BTC [HuRI, InnateDB, IntAct; PMID 25416956, 32296183]; C1orf216 [HuRI, IntAct; PMID 25416956, 32296183]; C2CD6 [HuRI, IntAct; PMID 25416956, 32296183]; CATIP [HuRI, IntAct; PMID 25416956, 32296183]; CCDC120 [HuRI, IntAct; PMID 25416956, 29892012]; CCDC196 [HuRI, IntAct; PMID 25416956, 32296183]; CCHCR1 [HuRI, IntAct; PMID 25416956, 32296183]; CCNC [HuRI, IntAct; PMID 25416956, 32296183]; CD33 [HuRI, IntAct; PMID 25416956, 32296183]; CDK18 [HuRI, IntAct; PMID 25416956, 32296183]; CDKN1A [HuRI, IntAct; PMID 25416956, 32296183]; CHRNG [HINT, HuRI, IntAct; PMID 25910212, 25416956, 29892012, 32296183]; DMRT3 [HuRI, IntAct; PMID 25416956, 32296183]; EXOSC5 [HINT, HuRI; PMID 34133714]; FAM110A [HuRI, IntAct; PMID 25416956, 32296183]; FAM90A1 [HuRI, IntAct; PMID 25416956, 32296183]; FBXW5 [HuRI, IntAct; PMID 25416956, 32296183]; GARIN6 [HuRI, IntAct; PMID 25416956, 32296183]; GEM [HuRI, IntAct; PMID 25416956, 32296183]; GPS2 [HuRI, IntAct; PMID 25416956, 32296183]; GSTP1 [HuRI, IntAct; PMID 25416956, 32296183]; HGS [HINT, HuRI, IntAct; PMID 33961781, 25416956, 32296183]; HOXA1 [HuRI, IntAct; PMID 25416956, 31515488, 32296183]
3. Binding partners, no direction known: HSPA12B [HuRI, IntAct; PMID 25416956, 32296183]; ICAM4 [HuRI, IntAct; PMID 25416956, 32296183]; INPP5K [HINT, HuRI, IntAct; PMID 33961781, 25416956, 32296183]; KLC4 [HINT, HuRI, IntAct; PMID 33961781, 25416956, 32296183]; KLHL38 [HuRI, IntAct; PMID 25416956, 32296183]; KRT2 [HINT, HuRI, IntAct; PMID 25910212, 25416956, 32296183]; KRT5 [HuRI, IntAct; PMID 25416956, 32296183]; KRT6A [HINT, HuRI, IntAct; PMID 25910212, 25416956, 32296183]; KRT6B [HuRI, IntAct; PMID 25416956, 32296183]; KRT6C [HuRI, IntAct; PMID 25416956, 32296183]; KRT71 [HuRI, IntAct; PMID 25416956, 32296183]; KRT76 [HuRI, IntAct; PMID 32296183]; KRT79 [HuRI, IntAct; PMID 25416956, 32296183]; KRT8 [HuRI, IntAct; PMID 25416956, 32296183]; KRT81 [HINT, HuRI, IntAct; PMID 34133714, 25416956, 32296183]; KRT83 [HuRI, IntAct; PMID 25416956, 32296183]; LENG1 [HINT, HuRI, IntAct; PMID 34133714, 25416956, 32296183]; LMO4 [HuRI, IntAct; PMID 25416956, 32296183]; MAPKBP1 [HuRI, IntAct; PMID 25416956, 32296183]; NPBWR2 [HuRI, IntAct; PMID 25416956, 32296183]; P2RX7 [HuRI, IntAct; PMID 25416956, 32296183]; PIN1 [HuRI, IntAct; PMID 25416956, 32296183]; PKN1 [HuRI, IntAct; PMID 25416956, 32296183]; PKN3 [HINT, HuRI, IntAct; PMID 33961781, 32296183]; PKP2 [HINT, HuRI; PMID 34133714]; PPP1R18 [HuRI, IntAct; PMID 25416956, 32296183]; PRF1 [HuRI, IntAct; PMID 25416956, 32296183]; PRPF31 [HINT, HuRI; PMID 34133714]; PSMG2 [HuRI, IntAct; PMID 25416956, 32296183]; PTPMT1 [HuRI, IntAct; PMID 25416956, 32296183]
4. Binding partners, no direction known: RADIL [HuRI, IntAct; PMID 25416956, 32296183]; RAMAC [HuRI, IntAct; PMID 25416956, 32296183]; RIBC1 [HuRI, IntAct; PMID 25416956, 32296183]; RSPH14 [HuRI, IntAct; PMID 25416956, 32296183]; SCNM1 [HuRI, IntAct; PMID 25416956, 32296183]; SEMA4C [HuRI, IntAct; PMID 25416956, 32296183]; SHC3 [HuRI, IntAct; PMID 25416956, 32296183]; SMARCE1 [HuRI, IntAct; PMID 25416956, 32296183]; SMCP [HuRI, IntAct; PMID 25416956, 32296183]; SMG9 [HuRI, IntAct; PMID 25416956, 32296183]; SPON2 [HuRI, IntAct; PMID 25416956, 32296183]; THAP7 [HuRI, IntAct; PMID 25416956, 32296183]; TLE5 [HINT, InnateDB; PMID 36949045, 25416956]; TMEM106C [HuRI, IntAct; PMID 25416956, 32296183]; TRAF4 [HuRI, IntAct; PMID 25416956, 32296183]; TSG101 [HuRI, IntAct; PMID 25416956, 32296183]; TXLNA [HINT, HuRI, IntAct; PMID 33961781, 25416956, 32296183]; UXT [HuRI, IntAct; PMID 25416956, 32296183]; ZNF569 [HuRI, IntAct; PMID 25416956, 32296183]

Intercellular roles and location: ecm, intracellular